Functional associations of hypervariable (HV) genes in patients with juvenile rheumatoid arthritis (JRA)
Novel approaches to gene expression analysis of active polyarticular juvenile rheumatoid arthritis. James N Jarvis, et al. Arthritis Res Ther. 2004;6(1):R15-R32. PMC400410, F4

Functional associations of hypervariable (HV) genes in patients with juvenile rheumatoid arthritis (JRA). Tabular data from the HV gene analysis was analyzed using Pathway Assist software. The graphical output delineating a functionally related network of genes is shown. Genes that displayed increased variation in expression in JRA patients are represented as red ovals. Major biologic processes related to these genes are represented as yellow rectangles. JRA is represented as a yellow square to delineate genes directly associated with pathology. Intracellular objects upon which a given set of genes acts are represented as yellow ovals. White ovals represent genes that are functionally related to the genes used for analysis. White hexagons represent organelles functionally associated with the genes analyzed. Orange hexagons represent classes of small molecules associated with the genes analyzed. Green squares signify that a defined regulatory relationship exits between genes. Blue squares signify that a putative regulatory relationship between genes has been identified but not biochemically defined. +, positive regulation; -, negative regulation.

Automatic matches of the figure's words to Homo sapiens gene names (unchecked): CTSD, FUT2, MYOD1, ZNF263, TGFB1, IFNG, TNF, DAP, RANBP2, HLA-C, HLA-A, MLANA
